Organism: Flavobacteriaceae bacterium (strain 3519-10)

Sub-pathway: malonyl-CoA from acetyl-CoA
Step 1 of 1: Acetyl-coenzyme A carboxylase carboxyl transferase subunit beta, gene accD (FIC_02495), UniProt C6X3B5, EC 2.1.3.15
  N(6)-carboxybiotinyl-L-lysyl-[protein] + acetyl-CoA = N(6)-biotinyl-L-lysyl-[protein] + malonyl-CoA [RHEA:54728]
  Location: Cytoplasm
  Evidence for the pathway: by sequence model

Pathway: malonyl-CoA biosynthesis (lipid metabolism) in Flavobacteriaceae bacterium (strain 3519-10).
